N-acetylneuraminate degradation in Streptococcus pneumoniae serotype 19F (strain G54)

Class: Amino-sugar metabolism

Sub-pathway: D-fructose 6-phosphate from N-acetylneuraminate
Step 5 of 5: Glucosamine-6-phosphate deaminase, gene nagB (SPG_1356), UniProt B5E5S3, EC 3.5.99.6
  alpha-D-glucosamine 6-phosphate + H2O = beta-D-fructose 6-phosphate + NH4(+) [RHEA:12172]
  Evidence for the pathway: by sequence model
